Organism: Homo sapiens

Ligands in cell-cell communication lists:
(-)-Morphine: listed by MetaLinksDB; metabolite binding; score 382
2-Arachidonyl Glycerol ether: listed by MetaLinksDB; metabolite binding; score 205
Acetaldehyde: listed by MetaLinksDB; metabolite binding; score 322
Adenosine: listed by MetaLinksDB; metabolite binding; score 237
Alfentanil: listed by MetaLinksDB; metabolite binding; score 273
Amitriptyline: listed by MetaLinksDB; metabolite binding; score 286
Amoxapine: listed by MetaLinksDB; metabolite binding; score 214
Amphetamine: listed by MetaLinksDB; metabolite binding; score 331
Anandamide: listed by MetaLinksDB; metabolite binding; score 211
Carvedilol: listed by MetaLinksDB; metabolite binding; score 274
Chlorpromazine: listed by MetaLinksDB; metabolite binding; score 267
Ciprofloxacin: listed by MetaLinksDB; metabolite binding; score 282
Clenbuterol: listed by MetaLinksDB; metabolite binding; score 276
Cyclohexylamine: listed by MetaLinksDB; metabolite binding; score 307
D-Mannose: listed by MetaLinksDB; metabolite binding; score 322
Desipramine: listed by MetaLinksDB; metabolite binding; score 280
Dopamine: listed by MetaLinksDB; metabolite binding; score 333
Glycine: listed by MetaLinksDB; metabolite binding; score 283
Histamine: listed by MetaLinksDB; metabolite binding; score 374; metabolite activation
Norepinephrine: listed by MetaLinksDB; metabolite binding; score 249
Nortriptyline: listed by MetaLinksDB; metabolite binding; score 286
Oxymetazoline: listed by MetaLinksDB; metabolite binding; score 270
PA(16:0/16:0): listed by MetaLinksDB; metabolite binding; score 322
PE(16:0/16:0): listed by MetaLinksDB; metabolite binding; score 322
Palmitic acid: listed by MetaLinksDB; metabolite binding; score 467; metabolite activation
Polyoxyethylene 40 monostearate: listed by MetaLinksDB; metabolite binding; score 287
Prazosin: listed by MetaLinksDB; metabolite binding; score 366
Prostaglandin E1: listed by MetaLinksDB; metabolite binding; score 271
Prostaglandin E2: listed by MetaLinksDB; metabolite binding; score 309
Retinal: listed by MetaLinksDB; metabolite binding; score 322
Serotonin: listed by MetaLinksDB; metabolite binding; score 310
Tamsulosin: listed by MetaLinksDB; metabolite binding; score 325
Thioproperazine: listed by MetaLinksDB; metabolite binding; score 275
Thymidine: listed by MetaLinksDB; metabolite binding; score 205
Trazodone: listed by MetaLinksDB; metabolite binding; score 209
Trehalose: listed by MetaLinksDB; metabolite binding; score 322
Valsartan: listed by MetaLinksDB; metabolite binding; score 417; metabolite activation
beta-Ionone: listed by MetaLinksDB; metabolite binding; score 322

Receptor: GPR6
Protein name: G protein-coupled receptor 6